MNXR204978: reaction in the MetaNetX namespace

Reaction: D-glucuronate (MNXM1105765) + gemfibrozil (MNXM18033) + H(+) (MNXM1) = Gemfibrozil glucuronide (MNXM167794) + H2O (WATER)
Mass and charge balanced.

The same reaction in each source database:
- VMH GMFL_GLC_GLCAASE: Water + Gemfibrozil 1-O-Beta-Glucuronide => h + D-glucuronate + Gemfibrozil
- VMH GMFL_GLC_GLCAASEe: Water + Gemfibrozil 1-O-Beta-Glucuronide => D-glucuronate + h + Gemfibrozil
- VMH GMFL_GLC_GLCAASEepp: Water + Gemfibrozil 1-O-Beta-Glucuronide => D-glucuronate + h + Gemfibrozil
